Automatic matches of the figure's words to Homo sapiens gene names (unchecked): TJP1, ACTA1, RELA, RELB, ACTA2, ADCY6, ACTB, NFKB2, TLR4, AMH, ACTG1, NFKB1, REL, C6, CASP14, ACTG2, ACTC1

Caption: . Zonula occludens-1 (ZO-1) and occludin disruption and recovery processes in C57BL/6 and ICR mice. When lipopolysaccharide binds to a receptor (such as toll-like receptor 4), the nuclear factor kappa B (NF-κB) pathway or other inflammatory pathways are activated and release various cytokines. ZO-1 are mislocated with occludin by cytokines, and ZO-1 or occludin proteins are degraded by proteasomes, followed by a recovery activity via protein synthesis from the mRNAs. However, this process might be different in B6 (A) or ICR (B) mice. Considering the low permeability of Evans blue dye and the low expressions of ZO-1 and occludin mRNA and protein, there may be a protective or inhibitory factor suppressing the inflammation activity or degradation of ZO-1 or occludin proteins. This process difference is thought to be related to the more than 24 h required for the protein restoration process of the proteins in brain epithelial cells in B6 mice (A). In ICR mice (B), however, disruption and restore pathways are rather more common than those in B6 mice. The arrow streams indicating translation activity show the different time-dependent patterns in ZO-1 and occludin protein synthesis from mRNA in brain endothelial cells of ICR mice (C).
Paper: Establishment of minimal positive-control conditions to ensure brain safety during rapid development of emergency vaccines. Hyekyung Baek, et al. J Vet Sci. 2017 Aug;18(Suppl 1):371-379. PMC5583425, F4
Pathway figure: Establishment of minimal positive-control conditions to ensure brain safety during rapid development of emergency vaccines.
